Text mining of the figure suggests these Homo sapiens genes: GLS, IDH2, BCAT1, BCAT2, NAMPT, PDGFRA
Text mining of the figure suggests these Mus musculus genes: Gls, Idh2, Idh1, Bcat1, Bcat2, Nampt, Pdgfra

Caption: Therapeutic approaches for IDH-mutant gliomas. IDH1/2 mutations induce 2-HG accumulation and NADPH depletion, which lead to global metabolic and epigenetic changes in tumor cells. The first-line therapeutic strategy is using mutant IDH1/2 inhibitors to reverse an IDH mutation-induced phenotype. On the other hand, 2-HG is shown to inhibit many 2-OG-dependent dioxygenases such as KDMs, TETs, BCATs, COX, and C-4PH enzymes. NADPH depletion inhibits de novo lipogenesis and causes oxidative stress. Inhibition of KDMs and TETs leads to histone and DNA hypermethylation, which makes targeting epigenetic enzymes a therapeutic option. Upon inhibition of BCATs, cells become dependent on GLS for glutamate production, which is highly important for tumor cell growth. Therefore, GLS inhibition is another therapeutic option. Inhibition of COX, which has an important role in electron transport chain and induction of oxidative stress, renders IDH-mutant cells sensitive to mitochondrial stress inducers. On the other hand, 2-HG-induced hypermethylation phenotype results in the repression of the NAPRT1 gene, which is responsible for NAD+ biosynthesis. Therefore, inhibition of NAMPT responsible for the salvage NAD+ synthesis pathway is another therapeutic option. Depletion of the NAD+ level, 2-HG-dependent inhibition of KDM4A/B, and hypermethylation of the MGMT promoter also inhibit DNA damage response, rendering IDH-mutant cells sensitive to DNA damage inducers like TMZ, irradiation, or PARP inhibitors. Finally, as the specific IDH1R132H mutation creates an immunogenic epitope, immunotherapeutic approaches including peptide vaccines, immune checkpoint inhibitors and CAR-T cell therapy emerge as other therapeutic strategies. Dark blue, green, purple, and light blue boxes and lines indicate therapeutic approaches targeting metabolic, epigenetic, DNA damage, and immunogenic pathways, respectively. Yellow arrows indicate mutant IDH inhibition directly. Black lines with an arrowhead indicate activated cellular pathways and blunt-end arrows indicate inhibition. 2-HG, 2-hydroxyglutarate; BCAT, branched-chain amino acid (BCAA) aminotransferase; C-4PH, collagen prolyl-4-hydroxylase; COX, cytochrome C oxidase; GLS, glutaminase; KDM, lysine demethylase; MGMT, O6-methylguanine DNA methyltransferase; NAD, nicotinamide adenine dinucleotide; NADPH, nicotinamide adenine dinucleotide phosphate (reduced); NAMPT, nicotinamide phosphoribosyltransferase; NAPRT1, nicotinate phosphoribosyltransferase; TET, ten–eleven translocation enzymes; TMZ, temozolomide. Figure created with BioRender.com.
Paper: IDH Mutations in Glioma: Double-Edged Sword in Clinical Applications?. Alisan Kayabolen, et al. Biomedicines. 2021 Jul;9(7):799. PMC8301439, F3
Pathway figure: IDH Mutations in Glioma: Double-Edged Sword in Clinical Applications?
